MNXR176064: RXN-11505.c

Reaction: UTP + H(+) + Glucose-1-P = diphosphate + UDP-alpha-D-glucose
Mass and charge balanced.

The same reaction in each source database:
- ModelSEED rxn21892 (RXN-11505.c): PPi + UDP-GLUCOSE = UTP + Glucose-1-P
